opn4xb (ZFIN:ZDB-GENE-070705-526)
Organism: Danio rerio
Type: Gene Ontology causal activity model

Annotated activities:
- opn4xb has photoreceptor activity [direct assay: PMID 21833582]